Ligand: esmolol
Type: synthetic organic, approved drug

Targets:
- β1-adrenoceptor [Adrb1] (antagonist; pKi 6.7; rat; PMID 32832874)
- β1-adrenoceptor [ADRB1] (antagonist; pKi 6.6-6.7; human; PMID 27451411, 32832874, 36351797)
- β2-adrenoceptor [ADRB2] (antagonist; pKi 5.2-5.7; human; PMID 27451411, 32832874, 36351797)